Gibberellin 20 (cpd01390) in ModelSEED biochemistry

formula C19H23O5, charge -1, mass 331.0; SMILES C=C1C[C@]23C[C@@]1(O)CC[C@H]2[C@@]12CCC[C@](C)(C(=O)O1)[C@H]2[C@@H]3C(=O)[O-]; InChIKey OXFPYCSNYOFUCH-AODVQFRNSA-M

Synonyms: GA20; Gibberellin A20; gibberellin A20

KEGG C02035; MetaCyc CPD1F-140

Formed in:
- Gibberellin 19 => CO2 + Gibberellin 20 (rxn02698, EC 1.14.11.12)
- Gibberellin A9 <=> Gibberellin 20 (rxn04205)
- O2 + 2-Oxoglutarate + Gibberellin 19 => 2 CO2 + Succinate + H+ + Gibberellin 20 (rxn26513, EC 1.14.11.-)
- 2 O2 + 2 2-Oxoglutarate + H+ + Gibberellin 19 => H2O + 3 CO2 + 2 Succinate + Gibberellin 20 (rxn39424)
Consumed in:
- O2 + 2-Oxoglutarate + Gibberellin 20 => CO2 + Succinate + Gibberellin 1 (rxn02158, EC  1.14.11.15, 1.14.11.15)
- O2 + 2-Oxoglutarate + Gibberellin 20 => CO2 + Succinate + Gibberellin A29 (rxn02699, EC 1.14.11.-, 1.14.11.13)
- Gibberellin 20 <=> 2 H+ + Gibberellin A5 (rxn04219, EC 1.14.11.-)
- S-Adenosyl-L-methionine + Gibberellin 20 <=> S-Adenosyl-homocysteine + GA20 methyl ester (rxn21728, EC 2.1.1.-)
- 65 O2 + 84 2-Oxoglutarate + 65 Gibberellin 20 => 65 CO2 + 65 Succinate + 70 Gibberellin A29 (rxn31440)
- O2 + Gibberellin 20 + Donor-H2 <=> 2 H2O + Gibberellin A5 + Acceptor (rxn43959)